Delta subfamily
Class: enzyme

Members:
protein kinase C alpha: PRKCA (protein kinase C alpha)
protein kinase C delta: PRKCD (protein kinase C delta)
protein kinase C theta: PRKCQ (protein kinase C theta)